FAM72C (Homo sapiens): relations recorded in Comparative Toxicogenomics Database

FAM72C is affected by all-trans-retinoic acid [PMID 33167477]; antimycin A [PMID 33512557]; azoxystrobin [PMID 33512557]; bisphenol A [PMID 32387340]; fenpyroximate [PMID 33512557]; perfluorooctanoic acid [PMID 36326898]; pyrimidifen [PMID 33512557]; rotenone [PMID 33512557]; sodium arsenite [PMID 34032870]; tebufenpyrad [PMID 33512557].